Inner Bark GSM Model for Quercus suber
Publication: The first multi-tissue diel genome-scale metabolic model of a woody plant highlights suberin biosynthesis pathways in Quercus suber | Emanuel Cunha, Miguel Silva, Ines Chaves, Huseyin Demirci, Davide Rafael Lagoa, Diogo Lima, Miguel Rocha, Isabel Rocha, Oscar Dias | BioRxiv, pre-print , 3/ 2021 , DOI: 10.1101/2021.03.09.434537 | 1 Centre of Biological Engineering, Universidade do Minho, 4710-057 Braga, Portugal 2 LABBELS – Associate Laboratory, Braga, Guimarães, Portugal 3 Instituto de Tecnologia Química e Biológica António Xavier, Universidade Nova de Lisboa, Avenida da República, 7 Quinta do Marquês, 2780-157 Oeiras, Portugal 4 iBET, Instituto de Biologia Experimental e Tecnológica, Apartado 12, 2781-901 Oeiras, Portugal 5 SnT/University of Luxembourg, Luxembourg | In the last decade, genome-scale metabolic models have been increasingly used to study plant metabolic behavior at the tissue and multi-tissue level under different environmental conditions. Quercus suber, also known as the cork oak tree, is one of the most important forest communities of the Mediterranean/Iberian region. In this work, we present the genome-scale metabolic model of the Q. suber (iEC7871), the first of a woody plant. The metabolic model comprises 7871 genes, 6231 reactions, and 6481 metabolites across eight compartments. Transcriptomics data was integrated into the model to obtain tissue-specific models for the leaf, inner bark, and phellogen, with specific biomass compositions. The tissue-specific models were merged into a diel multi-tissue metabolic model to predict interactions among the three tissues at the light and dark phases. The metabolic models were also used to analyze the pathways associated with the synthesis of suberin monomers. Nevertheless, the models developed in this work can provide insights into other aspects of the metabolism of Q. suber, such as its secondary metabolism and cork formation.

Format: SBML (L3V1)

Annotations: hasProperty; Mathematical Modelling Ontology Constraint-based model

This describes Cunha2022 - Inner Bark Model for Quercus suber (BioModels MODEL2205040002).